Seed development (part 1 of 3)
Organism: Arabidopsis thaliana. WikiPathways WP2279.
Classified as: regulatory pathway; signaling pathway; obsolete plant cell

This Arabidopsis seed development pathway network in GPML format was projected using the reference rice seed development network WP2199 and the Arabidopsis to rice gene homology data sets. The green colored nodes (genes) represent where the Inparanoid-based gene homology was positively predicted based on the cutoffs used. The tool used for making the projection was Pathway GeneSWAPPER. Method is described in the publication Hanumappa et al. (2013). This method creates a new projection, but preserves the interactions between nodes.

Arabidopsis thaliana, projected from Oryza sativa; Supp.File S5_output.gpml

Interactions (the order is not curated; it follows the arrows of the diagram):
1. EIN3 leads to EFE
2. EIN3 leads to EBP89
3. ATDAD1 leads to (PHT4;3, EXPB2)
4. ATDAD1 leads to PMA2 (HA2)
5. SCL8 leads to GF14F
6. SCL8 leads to (ROC1, AT2G21130, AT1G74240, E3-Ubi Ligase, AT4G17100)
7. GF14F leads to AT5G44080
8. GF14F leads to GF14A
9. GF14F leads to TRAB1
10. GF14F leads to (CRU2, USP1, CRU1 (CRA1), AT4G32260 (PDE334), LOC_Os04g53350)
11. GF14F leads to ATPU1 (LDA)
12. GF14A -- bZIP68
13. GF14A leads to (AT5G61550, AT4G25160, AT3G29130, AT1G76660)
14. bZIP68 -- GRF7
15. GRF7 leads to (AT1G48860, ADL6, FBA1, PSBO1, CF1 (DL3), AT2G45300, AT5G59750 (RIBA3), RBCL, PIP5K9, FBA2, RCA, PSAD-1, PSBO2)
16. GRF7 leads to DET3
17. GRF7 leads to PMA2 (HA2)
18. GRF7 leads to AT1G22040
19. GRF7 leads to OCP3
20. GRF7 leads to AT3G15670
21. TRAB1 leads to EM6 (GEA6)
22. TRAB1 -- AT1G11900
23. TRAB1 -- AREB3
24. TRAB1 -- BZO2H4 (BZIP25)
25. TRAB1 leads to AT3G15670
26. AT1G11900 leads to COL9
27. ATPU1 (LDA) -- SBE2.2
28. SBE2.2 -- Wx1
29. SBE2.2 -- APL2
30. SBE2.2 -- ISA1
31. SBE2.2 -- SSII-3
32. Wx1 leads to GRF7
33. Wx1 leads to scpl40
34. Wx1 leads to MPK5
35. Wx1 leads to GF14F
36. Wx1 leads to UBC2
37. Wx1 -- ATPU1 (LDA)
38. GRF7 leads to ATHB7 (HB-7)
39. GRF7 leads to AT2G36950
40. GRF7 leads to AT2G35900
41. GRF7 -- bZIP68
42. APL2 -- Wx1
43. APL2 -- ATPU1 (LDA)
44. ISA1 -- Wx1
45. ISA1 -- APL2
46. ISA1 -- SSII-3
47. ISA1 -- ATPU1 (LDA)
48. ISA1 -- ISA2 (DBE1)
49. SSII-3 -- Wx1
50. SSII-3 -- APL2
51. SSII-3 -- ATPU1 (LDA)
52. ISA2 (DBE1) -- APL2
53. ISA2 (DBE1) -- SSII-3
54. NAC2 (NAC078) leads to AT2G35900
55. NAC2 (NAC078) leads to HSP40
56. HSP40 leads to RUBQ1
57. HSP40 -- PCNA2
58. PCNA2 leads to RUBQ1
59. PCNA2 leads to RPS20
60. AP1 leads to SEP3
61. AP1 leads to MADS 1
62. SEP3 <-> AG
63. SEP3 leads to (CAL, AGL8, AP1)
64. SEP3 leads to (AGL14, SVP, MADS 1, AGL19, MADS 5)
65. SEP3 <-> AGL6
66. AG leads to AT2G42130
67. AG leads to SEP3
68. (CAL, AGL8, AP1) leads to AT2G39300
69. AGL6 leads to (SEP3, MADS 22)
70. AGL6 leads to (CAL, AGL8, AP1)
71. AGL6 leads to MADS 1
72. AGL6 <-> AP1
73. AGL6 leads to (PROLM26, AGL44)
74. AP1 leads to (SEP3, MADS 22)
75. AP1 <-> (SEP3, MADS 22)
76. AP1 leads to (AGL14, SVP, MADS 1, AGL19, MADS 5)
77. AP1 leads to ATHB7 (HB-7)
78. ABI3 leads to GRF7
79. ABI3 leads to AT2G36950
80. ABI3 leads to GF14A
81. ABI3 leads to AT1G27461
82. ABI3 -- ABI5
83. ABI3 leads to EM6 (GEA6)
84. ABI3 leads to TRAB1
85. ABI3 leads to AT3G15670
86. DOF ZF leads to PSAK
87. DOF ZF leads to PSB29
88. DOF ZF leads to AAP6
89. MADS 5 leads to GRF7
90. MADS 5 leads to AT2G35900
91. MADS 5 leads to MADS 13
92. MADS 5 leads to AGL6
93. MADS 5 leads to AP1
94. AGL19 leads to SEP3
95. AT4G24060 leads to AT2G36950
96. AT4G24060 leads to PSBC
97. AT4G24060 leads to LOC_Os03g07360
98. AT4G24060 leads to anac075
99. LOC_Os03g07360 leads to DIP1
100. LOC_Os03g07360 leads to (GSR2, ZF-like, AT5G50100, GRF7, IMPA-2, GLN1;1 (GSR 1))
101. LOC_Os03g07360 leads to PSB29
102. DIP1 leads to SEP3
103. anac075 leads to GCPE (HDS)
104. SMT1 leads to ALDH11A3
105. SMT1 leads to AtPHR1
106. AHOX leads to PSB29
107. AHOX leads to ING1
108. AHOX leads to ALDH11A3
109. AHOX leads to AT5G16730
110. AHOX leads to Luc7-like 2
111. AHOX leads to HMG1
112. MCM2 -- CSN5A
113. CSN5A -- PCNA2
114. RUBQ1 -- BEI
115. BEI -- SS3
116. BEI -- ADG2 (APL1)
117. BEI -- AT1G22410
118. SS3 -- GBSSII
119. GBSSII -- SSII-2
120. SSII-2 -- SS3
121. SSII-2 -- BEI
122. BEI -- GBSSII
123. ADG2 (APL1) -- GBSSII
124. ZOS1-15 leads to AT3G15670
125. TEM2 (RAV2) leads to CRU1 (CRA1)
126. TEM2 (RAV2) leads to (Fructose-6-phosphate 1-phosphotransferase, AT1G60900, CRP (CCT))
127. CRU1 (CRA1) -- BEI
128. BEI -- Wx1
129. BEI -- PPDK
130. BEI -- (APL2, APS1, APL1)
131. BEI -- ADG1
132. BEI -- ISA3
133. BEI -- ISA1
134. BEI -- SBE2.2
135. BEI -- SSII-3
136. BEI -- ATPU1 (LDA)
137. BEI -- ISA2 (DBE1)
138. BEI -- AT2G46140
139. BEI -- LOC_Os01g14110
140. BEI -- CIB22
141. BEI -- BBTI4
142. BEI -- AT1G77060
143. ADG1 -- ADG2 (APL1)
144. ADG1 -- SSIV (SS4)
145. SSIV (SS4) -- PHS2
146. SSIV (SS4) -- ADG2 (APL1)
147. PHS2 -- SS3
148. PHS2 -- DPE2
149. PHS2 -- SBEIIa
150. PHS2 -- GBSSII
151. PHS2 -- ADG2 (APL1)
152. DPE2 -- SSII-2
153. DPE2 -- SS3
154. SBEIIa -- SS3
155. SBEIIa -- GBSSII
156. SBEIIa -- ADG2 (APL1)
157. SBEIIa -- SSI1 (SS1)
158. SSI1 (SS1) -- ATPU1 (LDA)
159. SSI1 (SS1) -- BEI
160. ISA3 -- AT3G29320 (PHS1)
161. ISA3 -- ATPU1 (LDA)
162. AT3G29320 (PHS1) -- SBEIIa
163. AT3G29320 (PHS1) -- SSI1 (SS1)
164. AT3G29320 (PHS1) -- APL2
165. AT3G29320 (PHS1) -- ISA1
166. AT3G29320 (PHS1) -- SS3
167. AT3G29320 (PHS1) -- SSIV (SS4)
168. AT3G29320 (PHS1) -- ATPU1 (LDA)
169. AT3G29320 (PHS1) -- BEI
170. SS3 -- PHS2
171. SS3 -- SSI1 (SS1)
172. SS3 -- ATPU1 (LDA)
173. SS3 -- BEI
174. LEC2 leads to EM6 (GEA6)
175. LEC2 leads to (ATNAS2, NAS1, NAS4, NAS2, DMAS1, NAS3, YSL15)
176. LEC2 leads to ZIP10
177. LEC2 leads to YSL2
178. LEC2 leads to BHLH039 (bHLH39)
179. BHLH039 (bHLH39) leads to (ATNAS2, NAS1, ARD1, NAS4, AT2G05830, AT5G36160, ATMTAN2 (AT4G34840), ATARD2, NAS2, DEP, DMAS1, NAS3, AT1G77670, APT1, YSL15, ATGSNOR1 (HOT5))
180. BHLH039 (bHLH39) leads to NAC4
181. BHLH039 (bHLH39) leads to ERF15
182. NAS2 leads to YSL15
183. CRINKLY4 leads to CRU1 (CRA1)
184. CRINKLY4 leads to AT3G12630 (SAP5)
185. (BHLH038 (bHLH38), BHLH100, anac103, BHLH039 (bHLH39)) leads to (ILR1, IDS1/ MT4A, CACTA, En/Spm, prx61, YSL2, RALF24, Ubi, DREB1B)
186. anac103 -- BHLH039 (bHLH39)
187. AT5G53390 (FOP1) leads to CRU1 (CRA1)
188. PR1 leads to CRU1 (CRA1)
189. PR1 leads to (PROLM26, AT1G47640, PROLM28)
190. AT3G60320 leads to GF14F
191. AT3G60320 leads to CRU1 (CRA1)
192. AT3G60320 leads to PGI1
193. AT3G60320 leads to AT1G67890
194. AT3G60320 leads to HMG1
195. AT3G60320 leads to UNE10
196. AT3G60320 leads to MTACP1 (MTACP-1)
197. NAC5 -- SNAC1
198. NAC5 leads to AT3G15670
199. NAC5 -- ATAF1
200. NAC5 leads to ENODL9
201. ATAF1 leads to AT3G15670
202. AtAGAL2 leads to UCH3
203. AtAGAL2 leads to Disease resistance-like
204. AtAGAL2 leads to CRU1 (CRA1)
205. BZO2H1 inhibits PPDK
206. BZO2H4 (BZIP25) leads to CRU1 (CRA1)
207. BZO2H4 (BZIP25) leads to AT1G47640
208. BZO2H4 (BZIP25) leads to AT4G33150
209. BZO2H4 (BZIP25) leads to PROLM 24
210. BZO2H4 (BZIP25) leads to PPROL 14 E
211. BZO2H4 (BZIP25) inhibits CRU1 (CRA1)
212. BZO2H4 (BZIP25) leads to CR4
213. BZO2H4 (BZIP25) leads to SSA1
214. BZO2H4 (BZIP25) leads to SAL1
215. BZO2H4 (BZIP25) leads to AT5G52580
216. BZO2H4 (BZIP25) leads to RAG-1
217. BZO2H4 (BZIP25) inhibits ADG1
218. BZO2H4 (BZIP25) inhibits APL2
219. PP2A-4 leads to HSP40
220. PP2A-4 leads to TAP46
221. PP2A-4 leads to CRU1 (CRA1)
222. PP2A-4 leads to ATVDAC2
223. PP2A-4 leads to OsPRP1
224. PP2A-4 leads to APRL4
225. PP2A-4 leads to PAT1
226. PP2A-4 -- PP2A-1
227. PP2A-1 -- PP2A-1
228. PP2A-1 leads to ADK2
229. PP2A-1 leads to C3H1
230. PP2A-1 leads to msrB-1
231. PP2A-1 leads to GCPE (HDS)
232. PP2A-1 leads to AT1G57720
233. GPA1 (GP ALPHA 1) leads to PAP85
234. GPA1 (GP ALPHA 1) leads to RACK1A (ATARCA)
235. PAP85 -- BEI
236. RACK1A (ATARCA) -- Rac1 complex (AtHsp90.4 (Hsp81.4):HSP81-3:SGT1A:AtHsp90.2 (HSP81-2):HSP70:EDM1 (SGT1B):RAR1 (PBS2):Rac complex)
237. RACK1A (ATARCA) leads to Rac (Transcriptionally regulate each other)
238. RACK1A (ATARCA) -- RAR1 (PBS2)
239. RACK1A (ATARCA) -- (SGT1A, EDM1 (SGT1B))
240. Rac leads to RACK1A (ATARCA) (Transcriptionally regulate each other)
241. Rac leads to RAR1 (PBS2)
242. Rac -- AtHsp90.2 (HSP81-2)
243. Rac leads to EDM1 (SGT1B)
244. RAR1 (PBS2) -- AtHsp90.2 (HSP81-2)
245. RAR1 (PBS2) -- EDM1 (SGT1B)
246. AtHsp90.2 (HSP81-2) -- HSP70
247. AtHsp90.2 (HSP81-2) -- EDM1 (SGT1B)
248. HSP70 -- EDM1 (SGT1B)
249. EDM1 (SGT1B) -- UBC2
250. EDM1 (SGT1B) leads to (AT4G22240, OsIAA13, RIC1, FIB, AT1G14710, AT5G05010, ELF9)
251. EDM1 (SGT1B) <-> (SGT1A, EDM1 (SGT1B))
252. EDM1 (SGT1B) leads to AT2G28440
253. EDM1 (SGT1B) leads to AT1G63220
254. AT1G63220 leads to (XDH2, PMI1, AT5G02230, HCF173, sks17, AT1G12840 (AT1G60070), AT2G36950, NFU4, UBP23, ATXDH1, PPDK, ATOPT3, RPK-TMK1 precursor)
255. PLC2 -- RACK1A (ATARCA)
256. AT1G30230 (eEF-1Bb1) leads to AT3G44620
257. AT1G30230 (eEF-1Bb1) leads to AT1G57720
258. Oryzain gamma Protease leads to AT3G44620
259. Pit leads to Rac
260. MPK1 leads to Oryzain alpha Protease
261. MPK1 leads to TCH2
262. MPK1 leads to PKT3
263. MPK1 leads to AT3G01490
264. MPK1 leads to ADK2
265. RPBF leads to CRU1 (CRA1)
266. RPBF leads to AT1G47640
267. RPBF leads to AT4G33150
268. RPBF leads to PROLM 24
269. RPBF leads to PPROL 14 E
270. RPBF leads to CR4
271. RPBF leads to SSA1
272. RPBF leads to SAL1
273. RPBF leads to AT5G52580
274. RPBF leads to PPDK
275. RPBF -- RAG-1
276. Rac inhibits MT2b
277. Rac -- HSP70
278. AT1G33260 leads to AT1G57720
279. AT1G33260 leads to AT2G47060 (PTI1-4)
280. AT1G33260 leads to AT5G59010 (BSK5)
281. AT1G33260 leads to (BT3, NFXL1, LOC_Os03g55130)
282. DPK4 leads to AT2G47060 (PTI1-4)
283. AT1G12760 leads to AT2G28440
284. (AT1G63170, AT1G12760) leads to AT4G32600
285. STA1 (EMB2770) inhibits Wx1
286. STA1 (EMB2770) leads to SBEIIa
287. STA1 (EMB2770) leads to (APL2, APS1, APL1)
288. STA1 (EMB2770) inhibits SBE2.2
289. STA1 (EMB2770) inhibits (SS3, SSII-3, SSIV (SS4))
290. AT5G35460 inhibits Wx1 (dashed line)
291. AT5G35460 inhibits APL1 (dashed line)
292. AT5G35460 inhibits ISA1 (dashed line)
293. AT5G35460 inhibits SBE2.2 (dashed line)
294. AT5G35460 inhibits SSII-3 (dashed line)
295. AT5G35460 inhibits SS3 (dashed line)
296. AT5G35460 inhibits ATPU1 (LDA) (dashed line)
297. AT5G35460 inhibits ISA2 (DBE1) (dashed line)
298. APL1 -- AT3G29320 (PHS1)
299. APL1 -- APS2a
300. APL1 -- ISA3
301. APL1 -- ISA2 (DBE1)
302. APS2a -- SBEIIa
303. APS2a -- SSI1 (SS1)
304. APS2a -- APL2
305. ISA2 (DBE1) -- SSI1 (SS1)
306. ISA2 (DBE1) -- APS1
307. ISA2 (DBE1) -- AT3G29320 (PHS1)
308. ISA2 (DBE1) -- ISA1
309. ISA2 (DBE1) -- SS3
310. ISA2 (DBE1) -- ATPU1 (LDA)
311. APS1 -- Wx1
312. APS1 -- GBSSII
313. APS1 -- ADG2 (APL1)
314. APS1 -- SSI1 (SS1)
315. APS1 -- AT3G29320 (PHS1)
316. APS1 -- ISA1
317. APS1 -- SS3
318. AP3 leads to (PAKRP1, AT4G24590, AT3G61700, AT5G59210, AT2G46420, AT1G04770, VIP1, PAKRP1L (KINESIN-12B), AT5G49710, PI)
319. KRP3 -- CYCD4;1
320. KRP3 inhibits CDKA1 (CDC2)
321. KRP3 -- CYCA1;1
322. KRP3 inhibits CDKA-2
323. TUBB3 -- BEI
324. KAB1 -- BEI
325. ARF1 -- IAA1
326. IAA1 <-> IAA1
327. AT3G20800 -- BEI
328. b-1,3-Glucanase -- BEI
329. IAA9 -- IAA1
330. EXPB4 -- BEI
331. Sci2 -- WRKY 55
332. WRKY 55 -- IAA31
333. WRKY 55 -- PBZ1
334. IAA31 -- IAA1
335. WRKY 55 -- CRL1
336. MYB33 leads to Amy2A
337. WRKY11 -- WRKY40
338. WRKY40 -- Amy2A (Interaction between WRKY 51 and 71 enhances the binding affinity of WRKY71 to the Amy32b promoter)
339. CDF2 leads to DIP1
340. CDF2 <-> CDF2
341. CDF2 leads to PSBC
342. CDF2 leads to LOC_Os03g07360
343. CDF2 leads to (bHLH60, PAP85, PROLM26, LOC_Os03g56940, PROLM28)
344. PP2A-B leads to GF14F
345. PP2A-B leads to AtkdsA1
346. PP2A-B <-> PP2A-B
347. PP2A-B leads to AT1G56700
348. PP2A-B leads to eIFiso4G1
349. PP2A-B leads to PSB29
350. PP2A-B leads to TAP46
351. AT3G05500 leads to (AT5G47480, ASP1 (AGD7), AT2G24420, AT4G19200, AT5G47490, AT4G31340, AGD6, VIP1-like, ALDH11A3, APG2)
352. AT3G05500 leads to LOC_Os03g07360
353. AT3G05500 <-> AT3G05500
354. AT3G05500 leads to CRU1 (CRA1)
355. AT3G05500 leads to HMG1
356. ASKTHETA (SK32) leads to CRU1 (CRA1)
357. ASKTHETA (SK32) leads to AT3G17850
358. ASKTHETA (SK32) leads to AT2G17550 (TRM26)
359. ASKTHETA (SK32) <-> ASKTHETA (SK32)
360. ASKTHETA (SK32) leads to AT2G28440
361. VIP1 <-> VIP1

Also drawn, without a connecting line: (ATIREG1, IREG2); (AT2G14710, AT3G16580, AT1G32430, AT1G47390); (SUS1, SUS4); (ATMYC-2 (EGL3), GL3); (AT1G03670, AT4G03460, AT4G03500); (UGT74F1 (UGT74F2), UGT74F1); (AtcwINV4, CWINV2); (ARD1, ATARD2); (AT1G62660, ATBETAFRUCT4); (CYCB1;5, CYCB1;3, CYCB1;2 (CYC1BAT)); (CYP76C6, CYP76C4, CYP76C1, CYP76C3, CYP76C2); (ATSPP1, AT2G35840); (APUM11, PUM8); (CKX2, CKX4); AGL44; (SEN2, SEN1); (AT4G19720, AT4G19750, AT4G19760, AT4G19800, AT4G19820, AT4G19810 (ChiC)); (AT2G30460, AT1G06890); MT2b; ATERF4; AT1G80570; UGP (UGP1); ATAMY1; BMY8 (CT-BMY); RB; FKF1; Jasmonate-induced protein; SSP5; BMY1 (BAM5); Sub9; SPS-Hv; AT1G20810; NB-ARC domain protein; SUVR4; Bam 3; AMY3; MLA10; PHD Zn-finger; SPS-Zm; SUT1; Ghd7; BMY3; SPS1F; AT1G78420; SUT4; WCRKC1; BMY7 (BAM1); LOC_Os08g04580; SUT3; SPS-So; AT1G56560 (A/N-InvA); BMY9 (BAM2); Flavin containing monooxygenase 3-like; CTR1-like; SUT2; AT5G42740; BTB/POZ; CIN4; GLT1; APL4/ AGPL4; At-A/N-InvE (INV-E); SUT5; CIN5; ATBT1 (SHS1); TyrK; AT1G55550; CIN7; SUS3; PPDK; AT5G53050; GABA permease; Bam 8; SS2; BT1-2; flavanone 3-hydroxylase; AT1G70820; EMB2729; GDSL-like Lipase; BMY2; SUS6; SSIV (SS4); Kinesin; GPT2; LOC_Os02g53890; ALDH10A8; CYP716A1; Retrotransposon; GPT2-3; double-stranded beta-helix domain; DUF151; AT3G29010; LOC_Os01g62740; JA cmtr; SAM cmtr; SPK; DPE1; SWEET3; ALDH7B4; CYP450; DUF584; Integrase; NAC 10; Terpene cyclases; LTPL109; AT5G25940; ICL; Sci2; RAB18

Genes and proteins (485): AT4G19720, AT4G19750, CYP76C6, AT2G14710, NAS2, AT3G49190, AT4G19760, CYP76C4, CYP76C1, AT3G16580, NAS1, RACK1C_AT, AT1G03670, Hsp81.4, AT4G19800, AT3G49210, bHLH38, CYCB1;5, PGL34, AT4G03460, TEM1, CSN5B, MYB65, HB-12, AT2G18110, ARD1, AT1G48860, BBX8, IREG1, HSP81-3, NAC053, AT3G49200, DAD2, cwINV4, SUS1, CML23, AT1G09640, BSK6, CRU2, AT1G62660, PUM11, EIL1, UGT74F2, AGL14, MPK2, AT1G21440, CYP76C3, AT1G63170, bZIP16, AT4G19820, PAKRP1, RACK1B_AT, CKX2, ADL6, APRL6, AT5G47480, NAS4, CYCB1;3, AT3G55060, AT2G30460, AT3G06620, UBC1, AT4G32000, PCNA1, AT4G10390, SEN2, AGD7, BZO2H1, PP2A-2, AT2G24420, WRKY17, SPP1, AT3G02930, ORA59, GSR2, BHLH100, ROC1, AT4G24590, AT5G61550, ATKDSA2, SGT1A, HA1, AT3G55940, EGL3, FBA1, CAL, PSBO1, AT3G61700, PRB1, AT4G22240, AT1G32430, PP2A-3, CYCD4;2, ADK1, XDH2, HB-7, DL3, ILR1, HSP40, bHLH60, AGL8, PPDK, AtkdsA1, PAP85, BTB/POZ, OCP3, NB-ARC domain protein, ZF-like, AT4G19200, EXPB4, BMY3, AT1G56700, SPS1F, IAA31, AT2G21130, BAM1, AT5G50100, SK32, PTI1-4, PMI1, PCNA2, GDSL-like Lipase, PP2A-1, SEN1, SS4, UGT74F1, WRKY11, AT5G35460, UBC2, AT5G02230, AT5G16730, SAM cmtr, Kinesin, SS3, eEF-1Bb1, PKT3, AT1G47390, bZIP68, eIFiso4G1, Fructose-6-phosphate 1-phosphotransferase, CRA1, RAV2, AT2G46140, GABA permease, OsIAA13, AT5G44080, MPK1, AT2G05830, ERF4, SNAC1, IDS1/ MT4A, GBSSII, AT4G25160, AT3G17850, AT2G28440, A/N-InvA, GLT1, AT2G45300, APL4/ AGPL4, CYCD4;1, AMY1, BSK5, SPS-Zm, AT5G47490, Disease resistance-like, AT4G31340, KAB1, GP ALPHA 1, AT1G22410, AT5G36160, NAC5, AMY3, NAC078, AT1G60900, SPS-So, PR1, AT4G34840, RPS20, AT3G44620, AT1G33260, ZOS1-15, SEP3, ATARD2, MYB33, ALDH7B4, DOF ZF, WRKY40, CIB22, PP2A-B, GF14A, PROLM26, MT2B, IAA1, LOC_Os01g14110, TAP46, Pit, AAP6, SSII-3, SUS6, NAC 10, AT5G59210, Sub9, AT3G60320, CACTA, En/Spm, CDKA-2, PHT4;3, Oryzain alpha Protease, msrB-1, RIBA3, UCH3, LOC_Os01g62740, ERF15, SUVR4, HCF173, SPK, AG, USP1, LOC_Os03g56940, AT1G06890, SHS1, SPS-Hv, AT3G29010, AT1G78420, ARF1, AT1G20810, DEP, flavanone 3-hydroxylase, BBTI4, HMG1, PPROL 14 E, CWINV2, AGD6, AGL6, SUS3, GRF7, CDC2, NAC103, SUS4, AT2G46420, prx61, MADS 13, SWEET3, EMB2729, sks17, VIP1-like, AREB3, LDA, COL9, TUBB3, EFE, SAP5, SVP, KRP3, DMAS1, CIN5, LOC_Os03g07360, RIC1, rbcL, AT5G52580, GL3, HSP81-2, GF14F, PSB29, ADK2, ALDH10A8, GPT2, BEI, ING1, AT1G04770, AT1G57720, LOC_Os08g04580, CDF2, CRL1, VIP1, CKX4, EIN3, PHD Zn-finger, AHOX, SMT1, SBE2.2, MTACP-1, FIB, AT4G33150, NAC075, VDAC2, LTPL109, NAS3, scpl40, BT3, AT1G14710, YSL2, RALF24, DUF584, LEC2, PHR1, AT1G80570, CYP450, Integrase, MADS 1, AT5G53050, KINESIN-12B, WRKY 55, BAM5, CYCA1;1, Retrotransposon, AT1G22040, AGL19, HSP70, PP2A-4, SUT3, CYP716A1, AT5G25940, DPE2, AT1G63220, AGAL2, SGT1B, AT2G35900, ChiC, ABI3, AT3G20800, IAA9, DET3, GPT2-3, OsPRP1, Amy2A, ATAF1, BT1-2, HA2, bHLH39, AT4G32600, AT2G35840, Ubi, C3H1, APL2, AT1G74240, AT5G42740, MADS 22, ISA1, E3-Ubi Ligase, DUF151, PHS2, AT1G12760, ADG1, ATBETAFRUCT4, CIN4,
RB, NAC4, AP1, ISA3, AT1G70820, CIN7, ATDAD1, double-stranded beta-helix domain, AP3, Bam 3, AT1G77670, UGP1, RPBF, SAL1, AT1G11900, TyrK, NFXL1, AT1G60070, APS1, ATARCA, APT1, CT-BMY, WCRKC1, PHS1, AT2G36950, APL1, Sci2, psbC, b-1,3-Glucanase, ICL, AGL44, NFU4, ENODL9, Oryzain gamma Protease, BZIP25, UBP23, SUT2, Flavin containing monooxygenase 3-like, Ghd7, AT3G15670, PGI1, Wx1, ABI5, XDH1, AT4G17100, PBS2, SUT1, AT1G55550, CSN5A, PROLM 24, IMPA-2, APRL4, Rac, AT2G25220, PAT1, EMB2770, AT2G39300, PIP5K9, DPK4, CCT, Luc7-like 2, Jasmonate-induced protein, GEA6, SBEIIa, AT4G03500, FBA2, RCA, PSAD-1, TRM26, PBZ1, AT1G47640, AT3G29130, MADS 5, GSR 1, MPK5, HDS, SCL8, CYP76C2, TRAB1, YSL15, IREG2, LOC_Os03g55130, BMY2, PSAK, SS1, EXPB2, AT3G05500, Bam 8, PLC2, SUT5, INV-E, AT5G05010, SSII-2, Terpene cyclases, MCM2, RAB18, TCH2, HOT5, AT3G01490, ELF9, FOP1, SSP5, FKF1, AT1G77060, JA cmtr, DBE1, BAM2, PROLM28, PUM8, ZIP10, OPT3, AT5G49710, PDE334, MLA10, RPK-TMK1 precursor, PI, AT1G67890, DIP1, EBP89, SUT4, CYC1BAT, AT4G24060, UNE10, CTR1-like, DREB1B, RUBQ1, ALDH11A3, AT1G27461, AT1G76660, SS2, AT2G42130, PSBO2, LOC_Os04g53350, CRINKLY4, RAG-1, CR4, SSA1, APG2, DPE1, LOC_Os02g53890

Diagram labels: MADS-box; Iron Deficiency; Activation; Up-regulation; Inhibition; Down-regulation; Binding; Yeast-2-Hybrid supported bait to prey binding; Co-expression; Seed Development; Similar to; GENE BASKET; Up-regulates; carbon partitioning during seed development; Go ahead! Move these interactors into the pathway
Notes on components:
- AT4G19720: Projected from TAIR, homologous to LOC_Os11g27400 (GlyH).
- AT4G19750: Projected from TAIR, homologous to LOC_Os11g27400 (GlyH).
- CYP76C6: Projected from TAIR, homologous to LOC_Os10g08474 (CYP450 ).
- CYP76C6: AP2 transcription factor
- AT2G14710: Projected from TAIR, homologous to LOC_Os07g35050 (OsFBX237).
- AT2G14710: Cdc2-related protein kinase
- ATNAS2: Projected from TAIR, homologous to LOC_Os03g19427 (NAS1).
- ATNAS2: NA synthase gene 1
- AT3G49190: Projected from TAIR, homologous to LOC_Os05g48260 (RIR 1b).
- AT4G19760: Projected from TAIR, homologous to LOC_Os11g27400 (GlyH).
- CYP76C4: Projected from TAIR, homologous to LOC_Os10g08474 (CYP450 ).
- CYP76C4: AP2 transcription factor
- CYP76C1: Projected from TAIR, homologous to LOC_Os10g08474 (CYP450 ).
- CYP76C1: AP2 transcription factor
- AT3G16580: Projected from TAIR, homologous to LOC_Os07g35050 (OsFBX237).
- AT3G16580: Cdc2-related protein kinase
- NAS1: Projected from TAIR, homologous to LOC_Os03g19427 (NAS1).
- NAS1: NA synthase gene 1
- RACK1C_AT: Projected from TAIR, homologous to LOC_Os01g49290 (RACK1A).
- RACK1C_AT: Also called GPB-LR/ RWD
- AT1G03670: Projected from TAIR, homologous to LOC_Os09g17329 (Ankyrin-like protein).
- AT1G03670: Iron transporter
- AtHsp90.4 (Hsp81.4): Projected from TAIR, homologous to LOC_Os09g30418 (HSP90).
- AtHsp90.4 (Hsp81.4): Also called HSP81-2
- AT4G19800: Projected from TAIR, homologous to LOC_Os11g27400 (GlyH).
- AT3G49210: Projected from TAIR, homologous to LOC_Os05g48260 (RIR 1b).
- BHLH038 (bHLH38): Projected from TAIR, homologous to LOC_Os01g72370 (IRO2).
- BHLH038 (bHLH38): basic/helix-loop-helix 56
- CYCB1;5: Projected from TAIR, homologous to LOC_Os01g59120 (CycB1;1).
- CYCB1;5: Seed Shattering
- PGL34: Projected from TAIR, homologous to LOC_Os12g13170 (ZIP-1a).
- AT4G03460: Projected from TAIR, homologous to LOC_Os09g17329 (Ankyrin-like protein).
- AT4G03460: Iron transporter
- TEM1: Projected from TAIR, homologous to LOC_Os01g49830 (RAV1-like).
- CSN5B: Projected from TAIR, homologous to LOC_Os04g56070 (CSN5).
- MYB65: Projected from TAIR, homologous to LOC_Os01g59660 (GAMYB).
- MYB65: regulates GA induction of Amy2A
- ATHB12 (HB-12): Projected from TAIR, homologous to LOC_Os04g45810 (HOX 22).
- ATHB12 (HB-12): In Cooper et al. 2003 protein sequence provided matches HOX 22, however it was named HOX6 (AF145730)
- AT2G18110: Projected from TAIR, homologous to LOC_Os07g42300 (EF-1-d1).
- AT2G18110: EF-1B beta 1, EF-1-beta
- ARD1: Projected from TAIR, homologous to LOC_Os10g28350 (SIP2).
- ARD1: 1,2-dihydroxy-3-keto-5-methylthiopentene dioxygenase 1 Ethylene induced
- AT1G48860: Projected from TAIR, homologous to LOC_Os06g04280 ( EPSPS1).
- AT1G48860: 5-Enolpyruvylshikimate-3-phosphate synthase 1
- AT5G48250 (BBX8): Projected from TAIR, homologous to LOC_Os02g49230 (CCT/B-box zinc finger ).
- ATIREG1: Projected from TAIR, homologous to LOC_Os06g36450 (ferroportin1).
- HSP81-3: Projected from TAIR, homologous to LOC_Os09g30418 (HSP90).
- HSP81-3: Also called HSP81-2
- NAC053: Projected from TAIR, homologous to LOC_Os02g57650 (NAC2).
- AT3G49200: Projected from TAIR, homologous to LOC_Os05g48260 (RIR 1b).
- DAD2: Projected from TAIR, homologous to LOC_Os04g32550 (DAD1).
- DAD2: Defender against cell death 1
- AtcwINV4: Projected from TAIR, homologous to LOC_Os04g33720 (CIN3).
- SUS1: Projected from TAIR, homologous to LOC_Os06g09450 (SUS2).
- SUS1: Sucrose synthase 2
- AtcwINV4: Projected from TAIR, homologous to LOC_Os04g33740 (CIN2).
- CML23: Projected from TAIR, homologous to LOC_Os05g13580 (CML18).
- AT1G09640: Projected from TAIR, homologous to LOC_Os02g12800 (EF-1-g).
- AT3G54030 (BSK6): Projected from TAIR, homologous to LOC_Os03g61010 (TPR-PK).
- AT3G54030 (BSK6): Putative protein kinase
- CRU2: Projected from TAIR, homologous to LOC_Os10g26060 (GluA-2).
- AT1G62660: Projected from TAIR, homologous to LOC_Os02g01590 (Vin 2).
- CRU2: Projected from TAIR, homologous to LOC_Os02g15090 (GluC).
- CRU2: Projected from TAIR, homologous to LOC_Os02g15169 (GluB-1A).
- CRU2: UniProt ID: P14323
- APUM11: Projected from TAIR, homologous to LOC_Os12g31000 (Pumilio ).
- APUM11: Leucine rich repeat
- EIL1: Projected from TAIR, homologous to LOC_Os03g20780 (EIL1).
- UGT74F1 (UGT74F2): Projected from TAIR, homologous to LOC_Os04g12960 (UDP-glucosyl transferase).
- AGL14: Projected from TAIR, homologous to LOC_Os10g39130 (MADS 56).
- MPK2: Projected from TAIR, homologous to LOC_Os02g05480 (MAPK2).
- MPK2: UniProt:MAPK2, BIMK1, MAP3, MAPK5, MPK3, MSRMK2
- AT1G21440: Projected from TAIR, homologous to LOC_Os12g08760 (OsCCP ).
- AT1G21440: Assigned as OsCCP by Nemeth D and Hanumappa M (10/21/2010) carboxyvinyl-carboxyphosphonate phosphorylmutase
- CYP76C3: Projected from TAIR, homologous to LOC_Os10g08474 (CYP450 ).
- CYP76C3: AP2 transcription factor
- AT1G63170: Projected from TAIR, homologous to LOC_Os04g48050 (Ring ZF).
- PGL34: Projected from TAIR, homologous to LOC_Os04g57020 (LOC_Os04g57020).
- bZIP16: Projected from TAIR, homologous to LOC_Os12g13170 (ZIP-1a).
- AT4G19820: Projected from TAIR, homologous to LOC_Os11g27400 (GlyH).
- PAKRP1: Projected from TAIR, homologous to LOC_Os04g28260 (Phragmoplast kinase).
- AT1G48630 (RACK1B_AT): Projected from TAIR, homologous to LOC_Os01g49290 (RACK1A).
- AT1G48630 (RACK1B_AT): Also called GPB-LR/ RWD
- CKX2: Projected from TAIR, homologous to LOC_Os01g10110 (CKX2/ Gn1a).
- CKX2: Cytokinin oxidase/dehydrogenase 2
- CRU2: Projected from TAIR, homologous to LOC_Os01g55690 (GluA-1).
- ADL6: Projected from TAIR, homologous to LOC_Os06g13820 (Dynamin).
- ATAPRL6: Projected from TAIR, homologous to LOC_Os02g51850 (APRL3).
- ATAPRL6: Disulfide Isomerase
- ARD1: Projected from TAIR, homologous to LOC_Os03g06620 (ARD2).
- ARD1: 1,2-dihydroxy-3-keto-5-methylthiopentene dioxygenase 2; Also called IDI1 and SIP2A
- AT5G47480: Projected from TAIR, homologous to LOC_Os06g01650 (FERTILLIN).
- NAS4: Projected from TAIR, homologous to LOC_Os03g19427 (NAS1).
- NAS4: NA synthase gene 1
- CYCB1;3: Projected from TAIR, homologous to LOC_Os01g59120 (CycB1;1).
- CYCB1;3: Seed Shattering
- AT3G55060: Projected from TAIR, homologous to LOC_Os03g20580 (Centromere protein).
- CRU2: Projected from TAIR, homologous to LOC_Os02g16830 (GLUB4).
- AT2G30460: Projected from TAIR, homologous to LOC_Os05g07670 (GPT-A).
- AT2G30460: Assigned as GPT-A by Nemeth D and Hanumappa M (10/21/2010)
- AT3G06620: Projected from TAIR, homologous to LOC_Os12g37570 (LOC_Os12g37570).
- AT3G06620: Protein Kinase-UniProt ID
- AT2G18110: Projected from TAIR, homologous to LOC_Os03g29260 ( EF-1-d2).
- AT2G18110: Elongation factor 1 beta 2
- SUS1: Projected from TAIR, homologous to LOC_Os03g28330 (SUS1).
- SUS1: Sucrose synthase 1
- UBC1: Projected from TAIR, homologous to LOC_Os03g57790 (RAD6).
- UBC1: transcripts of both OsRad6 and OsSgt1 were found to be strongly expressed in the proliferating tissues such SAM
- AT4G32000: Projected from TAIR, homologous to LOC_Os02g08530 (LOC_Os02g08530).
- AT4G32000: Protein Kinase-UniProt ID
- PCNA1: Projected from TAIR, homologous to LOC_Os02g56130 (PCNA).
- PCNA1: Proliferating cell nuclear antigen expressed strongly in the shoot apical meristem
- AT4G10390: Projected from TAIR, homologous to LOC_Os02g43290 (Ser/thr PK).
- SEN2: Projected from TAIR, homologous to LOC_Os11g38930 (TRNA endonuclease).
- SEN2: catalytic C-terminal domain containing protein
- SUS1: Projected from TAIR, homologous to LOC_Os07g42490 (SUS3).
- SUS1: Sucrose synthase 3
- ASP1 (AGD7): Projected from TAIR, homologous to LOC_Os03g17020 (ADP ribosylation GTPase).
- BZO2H1: Projected from TAIR, homologous to LOC_Os03g58250 (REB ).
- BZO2H1: Symbol assigned by Nemeth D and Hanumappa M (08/19/2010)
- PP2A-2: Projected from TAIR, homologous to LOC_Os02g12580 (PP2A-3).
- AT2G24420: Projected from TAIR, homologous to LOC_Os08g40790 (bip129 ).
- WRKY17: Projected from TAIR, homologous to LOC_Os04g21950 (WRKY 51).
- WRKY17: ABA-inducible & GA-repressible WRKY 51 by itself also represses activation of Amy2A by GAMYB
- ATSPP1: Projected from TAIR, homologous to LOC_Os01g27880 (SPP1).
- ATSPP1: sucrose-phosphatase 1
- AT3G02930: Projected from TAIR, homologous to LOC_Os05g02820 (Myosin like).
- CRU2: Projected from TAIR, homologous to LOC_Os03g31360 (GluA-3).
- AtcwINV4: Projected from TAIR, homologous to LOC_Os02g33110 (CIN1).
- ORA59: Projected from TAIR, homologous to LOC_Os03g64260 (AP2 domain ).
- GSR2: Projected from TAIR, homologous to LOC_Os02g50240 (GLN1-1).
- GSR2: Glutamine synthetase cytosolic isozyme 1-1, also called RGS28 and GS1;1
- BHLH100: Projected from TAIR, homologous to LOC_Os01g72370 (IRO2).
- BHLH100: basic/helix-loop-helix 56
- ROC1: Projected from TAIR, homologous to LOC_Os02g02890 (Cyp2).
- AT4G24590: Projected from TAIR, homologous to LOC_Os02g54080 (MADS-box IL).
- AT5G61550: Projected from TAIR, homologous to LOC_Os06g04880 (Ser/thr PK).
- ATKDSA2: Projected from TAIR, homologous to LOC_Os12g10784 (2-d-3-D phosphooctonate aldolase).
- SGT1A: Projected from TAIR, homologous to LOC_Os01g43540 (SGT1).
- SGT1A: Responds to salicylic acid in chemically induced biotic response
- AHA1: Projected from TAIR, homologous to LOC_Os04g56160 (Plasma membrane ATPase).
- AT3G55940: Projected from TAIR, homologous to LOC_Os07g49330 (Phospholipase C).
- ATMYC-2 (EGL3): Projected from TAIR, homologous to LOC_Os04g47080 (RA).
- ATMYC-2 (EGL3): seed coat color, endosperm color
- FBA1: Projected from TAIR, homologous to LOC_Os11g07020 (ALDP).
- C AL (CAL): Projected from TAIR, homologous to LOC_Os03g54160 (MADS 14).
- C AL (CAL): Also called AGL10, RAP1B
- ATHB12 (HB-12): Projected from TAIR, homologous to LOC_Os09g35910 (HOX6).
- ATHB12 (HB-12): Cooper et al. 2003 called this leucine zipper and misnamed HOX 22 as HOX 6 (22834)
- PSBO1: Projected from TAIR, homologous to LOC_Os01g31690 (PSII-OEP33).
- PSBO1: No symbol in gramene so OEP33 was assigned. 33kDa oxygen evolving protein of photosystem II
- AT1G09640: Projected from TAIR, homologous to LOC_Os06g37440 (EF-1-g3).
- AT1G09640: eEF-1B gamma 3
- AT3G61700: Projected from TAIR, homologous to LOC_Os01g12080 (LOC_Os01g12080).
- CAL: Projected from TAIR, homologous to LOC_Os07g01820 (MADS 15).
- CAL: Also called RAP1A
- PP2A-2: Projected from TAIR, homologous to LOC_Os06g37660 (PP2A1).
- PRB1: Projected from TAIR, homologous to LOC_Os01g28450 (Pr1b).
- AT4G22240: Projected from TAIR, homologous to LOC_Os09g04790 (Fibrillin).
- AT1G32430: Projected from TAIR, homologous to LOC_Os07g35050 (OsFBX237).
- AT1G32430: Cdc2-related protein kinase
- PP2A-3: Projected from TAIR, homologous to LOC_Os03g59060 (PP2A2).
- BZO2H1: Projected from TAIR, homologous to LOC_Os07g08420 (RISBZ1).
- BZO2H1: Functionaly redundant and compensatory expression between RISBZI and RPBF. Double Knock-Down mutant (KD-RISBZ1/KD-RPBF) caused most expression change in OsLKR/SDH
- AT2G30460: Projected from TAIR, homologous to LOC_Os01g07310 (GPT2-B).
- AT2G30460: Assigned as GPT-B by Nemeth D and Hanumappa M (10/21/2010)
- CYCD4;2: Projected from TAIR, homologous to LOC_Os07g42860 (CycD2-2).
- ATSPP1: Projected from TAIR, homologous to LOC_Os02g05030 (SPP2).
- ATSPP1: sucrose-phosphatase 2
- ADK1: Projected from TAIR, homologous to LOC_Os02g41590 (OsAK).
- ADK1: Adenosine kinase
- XDH2: Projected from TAIR, homologous to LOC_Os03g31550 (AOXDH).
- AT1G62660: Projected from TAIR, homologous to LOC_Os04g45290 (Vin1).
- ATHB7 (HB-7): Projected from TAIR, homologous to LOC_Os04g45810 (HOX 22).
- ATHB7 (HB-7): In Cooper et al. 2003 protein sequence provided matches HOX 22, however it was named HOX6 (AF145730)
- CF1 (DL3): Projected from TAIR, homologous to LOC_Os06g13820 (Dynamin).
- ILR1: Projected from TAIR, homologous to LOC_Os03g62060 (IAA amidohydrolase).
- bHLH60: Helix-loop-helix TF
- AGL8: Projected from TAIR, homologous to LOC_Os07g41370 (MADS 18).
- AGL8: Also called MADS 28
- PPDK: Projected from TAIR, homologous to LOC_Os05g33570 (PPDKB).
- PPDK: Involved in grain filling
- AtkdsA1: Projected from TAIR, homologous to LOC_Os12g10784 (2-d-3-D phosphooctonate aldolase).
- PAP85: Projected from TAIR, homologous to LOC_Os03g57960 (GB2).
- BTB/POZ: 2-keto-3-deoxy-6-phosphogluconate aldolase
- OCP3: Projected from TAIR, homologous to LOC_Os06g39906 (LOC_Os06g39906 ).
- AT4G19200: Projected from TAIR, homologous to LOC_Os05g02780 (grpA3).
- EXPB4: Beta-expansin-4
- BMY3: Projected from TAIR, homologous to LOC_Os07g47120 (Bam 4).
- AT1G56700: Projected from TAIR, homologous to LOC_Os03g25270 (Pyrrolidone-Carboxylpeptidase).
- SPS1F: Projected from TAIR, homologous to LOC_Os08g20660 (SPS-O spp).
- SPS1F: sucrose-phosphate synthase-Oncidium spp= named after table III on Yamakawa et al. (2007)
- IAA31: Projected from TAIR, homologous to LOC_Os01g18360 (IAA4).
- AT2G21130: Projected from TAIR, homologous to LOC_Os02g02890 (Cyp2).
- BMY7 (BAM1): Projected from TAIR, homologous to LOC_Os03g04770 (Bam 7).